SNORA50A (Homo sapiens): relations recorded in Comparative Toxicogenomics Database

SNORA50A is affected by Lactic Acid [PMID 30851411]; aflatoxin B1 [PMID 27153756]; dioxygen [PMID 24236059]; paracetamol [PMID 22230336]; potassium chromate [PMID 22714537].